MNXR123709: 14-oxolanosterol deformylase

Reaction: formate (MNXM39) + 4,4-dimethyl-5alpha-cholesta-8,14,24-trien-3beta-ol (MNXM726167) + an oxidized flavin (MNXM729100) + H2O (WATER) = 32-oxolanosterol (MNXM6859) + a reduced flavin (MNXM728238) + O2 (MNXM735438)
Not balanced or not checked.
Compounds:
- formate (MNXM39; chebi:15740), CHO2, charge -1, SMILES [H]C(=O)[O-]
- 4,4-dimethyl-5alpha-cholesta-8,14,24-trien-3beta-ol (MNXM726167; chebi:17813), C29H46O, charge 0, SMILES CC(C)=CCC[C@@H](C)[C@H]1CC=C2C3=C(CC[C@@]21C)[C@@]1(C)CC[C@H](O)C(C)(C)[C@@H]1CC3
- an oxidized flavin (MNXM729100; chebi:60531), C12H8N4O2*, charge -1, SMILES [*]N1C2=CC(C)=C(C)C=C2N=C2C(=O)[N-]C(=O)N=C21
- H2O (WATER; mnx:WATER), H2O, charge 0, SMILES [H]O[H]
- 32-oxolanosterol (MNXM6859; chebi:166681), C30H48O2, charge 0, SMILES CC(C)=CCC[C@@H](C)[C@H]1CC[C@@]2(C=O)C3=C(CC[C@]12C)[C@@]1(C)CC[C@H](O)C(C)(C)[C@@H]1CC3
- a reduced flavin (MNXM728238; chebi:62787), C12H11N4O2*, charge 0, SMILES [*]N1C2=CC(C)=C(C)C=C2NC2=C1NC(=O)NC2=O
- O2 (MNXM735438; chebi:15379), O2, charge 0, SMILES O=O

The same reaction in each source database:
- MetaCyc RXN66-305 (14-oxolanosterol deformylase): 30-oxolanosterol + a reduced [NADPH-hemoprotein reductase] + dioxygen => 4,4-dimethyl-5-alpha-cholesta-8,14,24-trien-3-beta-ol + an oxidized [NADPH-hemoprotein reductase] + H2O + formate + H+
